Type: synthetic organic

Targets:
α1A-adrenoceptor [Adra1a] (antagonist; pKi 9.5-10.2; rat; PMID 11331292, 9384500)
α1A-adrenoceptor [ADRA1A] (antagonist; pKi 9.0-9.8; human; PMID 9249248, 7651358, 9490024, 10334511, 32608144)
α1B-adrenoceptor [ADRA1B] (antagonist; pKi 7.4-9.0; human; PMID 9249248, 7651358, 32608144)
α1D-adrenoceptor [ADRA1D] (antagonist; pKi 8.6-9.6; human; PMID 9249248, 7651358, 32608144)
α2A-adrenoceptor [ADRA2A] (antagonist; pKi 7.6-8.9; human; PMID 1353247, 7908642, 35224877)
α2B-adrenoceptor [ADRA2B] (antagonist; pKi 6.8-8.4; human; PMID 7996470, 1353247, 7908642, 35224877)
α2C-adrenoceptor [ADRA2C] (antagonist; pKi 8.2-9.4; human; PMID 7996470, 1353247, 7908642, 35224877)

Ligand: WB 4101